Methionine Metabolism in Yersinia pestis CO92
Subsystem of iPC815, a genome-scale metabolic model of Yersinia pestis CO92. It holds 7 reactions and 10 genes.

- S-Adenosyl-L-homocysteine + H2O => Adenine + S-Ribosyl-L-homocysteine in the cytosol. S-adenosylhomocysteine nucleosidase (EC 3.2.2.9), encoded by mtnN.
- S-Ribosyl-L-homocysteine => 4,5-dihydroxy-2,3-pentanedione + L-Homocysteine in the cytosol. S-ribosylhomocysteine cleavage enzyme (EC 4.4.1.21), encoded by luxS.
- 5-Methyltetrahydrofolate + L-Homocysteine => H+ + L-Methionine + 5,6,7,8-Tetrahydrofolate in the cytosol. Methionine synthase (EC 2.1.1.13), encoded by metH or metE.
- ATP + H2O + L-Methionine => S-Adenosyl-L-methionine + Phosphate + Diphosphate in the cytosol. Methionine adenosyltransferase (EC 2.5.1.6), encoded by metK.
- L-Homoserine + Succinyl-CoA => CoA + O-Succinyl-L-homoserine in the cytosol. Homoserine O-succinyltransferase (EC 2.3.1.46), encoded by metA.
- L-Methionine Sulfoxide + Reduced thioredoxin => H2O + L-Methionine + Oxidized thioredoxin in the cytosol. L-methionine-S-oxide reductase (EC 1.8.4.14, 1.8.4.13), encoded by (msrA and trxC) or (msrA and trxA).
- L-methionine-R-sulfoxide + Reduced thioredoxin => H2O + L-Methionine + Oxidized thioredoxin in the cytosol. L-methionine-R-sulfoxide reductase (EC 1.8.4.14), encoded by (msrB and trxC) or (msrB and trxA).